Data on one enzyme class from the literature (BRENDA) (part 19 of 28)
Function in Saccharomyces cerevisiae: physiological function (phosphorylation of yeast Pah1 phosphatidate phosphatase by casein kinase II regulates its function in lipid metabolism. CKII phosphorylation of Pah1 does not have a significant effect on the Km or cooperativity for phosphatidate but has a small (13%) inhibitory effect on the Vmax of the reaction. The phosphorylation of Pah1 by CKII has no significant effect on its proteasomal degradation) [Hsieh 2016b]; malfunction (loss of Yck1p and Yck2p function leads to accumulation of an intracellular pool of the secreted glucanase Bgl2p, as well as to accumulation of Golgi-related structures in the cytoplasm. The Rab GTPase Sec2p is only partially phosphorylated in yck1DELTA and yck2DELTA mutants) [Stalder 2016b]; malfunction (loss of Yck1p and Yck2p function leads to accumulation of an intracellular pool of the secreted glucanase Bgl2p, as well as to accumulation of Golgi-related structures in the cytoplasm. The Rab GTPase Sec2p is only partially phosphorylated in yck1DELTA and yck2DELTA mutants. Sec2p localization is modestly affected in a sensitized background when YCK2 is deleted) [Stalder 2016b]; metabolism (Sec2p is a guanine nucleotide exchange factor that activates Sec4p, the final Rab GTPase of the yeast secretory pathway. Sec2p is recruited to secretory vesicles by the upstream Rab Ypt32p acting in concert with phosphatidylinositol-4-phosphate. Sec2p also binds to the Sec4p effector Sec15p, yet Ypt32p and Sec15p compete against each other for binding to Sec2p. the region of aa 450508, named the autoinhibitory region, negatively regulates Sec15p binding to Sec2p by an autoinhibitory mechanism . The redundant casein kinases Yck1p and Yck2p phosphorylate sites within the Ypt32p/Sec15p binding region and in doing so promote binding to Sec15p and inhibit binding to Ypt32p. Sec2p is phosphorylated after it is recruited to secretory vesicles and the level of phosphatidylinositol-4-phosphate is reduced. This promotes Sec2p function by stimulating its interaction with Sec15p. Finally, Sec2p is dephosphorylated very late in the exocytic reaction to facilitate recycling. Metabolic regulatory network overview. the kinases Yck1/2p play an active role at one or more stages of the secretory pathway) [Stalder 2016b]; metabolism (Sec2p is a guanine nucleotide exchange factor that activates Sec4p, the final Rab GTPase of the yeast secretory pathway. Sec2p is recruited to secretory vesicles by the upstream Rab Ypt32p acting in concert with phosphatidylinositol-4-phosphate. Sec2p also binds to the Sec4p effector Sec15p, yet Ypt32p and Sec15p compete against each other for binding to Sec2p. the region of aa 450508, named the autoinhibitory region, negatively regulates Sec15p binding to Sec2p by an autoinhibitory mechanism. The redundant casein kinases Yck1p and Yck2p phosphorylate sites within the Ypt32p/Sec15p binding region and in doing so promote binding to Sec15p and inhibit binding to Ypt32p. Sec2p is phosphorylated after it is recruited to secretory vesicles and the level of phosphatidylinositol-4-phosphate is reduced. This promotes Sec2p function by stimulating its interaction with Sec15p. Finally, Sec2p is dephosphorylated very late in the exocytic reaction to facilitate recycling. Metabolic regulatory network overview. The kinases Yck1/2p play an active role at one or more stages of the secretory pathway) [Stalder 2016b]
Function in Saccharomyces cerevisiae: physiological function (casein kinases Yck1p and Yck2p act in the secretory pathway, in part, by regulating the Rab exchange factor Sec2p. The redundant casein kinases Yck1p and Yck2p phosphorylate sites within the Ypt32p/Sec15p binding region and in doing so promote binding to Sec15p and inhibit binding to Ypt32p. Sec2p phosphorylation is important to ensure efficient vesicular transport and Yck1p and Yck2p are important for secretion. But Yck1p and Yck2p have additional target(s) other than Sec2p, which act upstream on the secretory pathway) [Stalder 2016b]; physiological function (casein kinases Yck1p and Yck2p act in the secretory pathway, in part, by regulating the Rab exchange factor Sec2p. The redundant casein kinases Yck1p and Yck2p phosphorylate sites within the Ypt32p/Sec15p binding region and in doing so promote binding to Sec15p and inhibit binding to Ypt32p. Yck2p binds to the autoinhibitory domain of Sec2p, adjacent to the phosphatidylinositol-4-phosphate binding site, and addition of phosphatidylinositol-4-phosphate inhibits Sec2p phosphorylation by Yck2p. Sec2p phosphorylation is important to ensure efficient vesicular transport and Yck1p and Yck2p are important for secretion. But Yck1p and Yck2p have additional target(s) other than Sec2p, which act upstream on the secretory pathway. Genetic interactions between yck2 and components of the secretory machinery, overview) [Stalder 2016b]; physiological function (the enzyme regulates the activity and phosphorylation of Pah1 phosphatidate phosphatase from Saccharomyces cerevisiae. The phosphorylation of Pah1 stimulates the phosphatidate phosphatase activity and regulates subsequent phosphorylations by casein kinase II, Pho85-Pho80, Cdc28-cyclin B, protein kinase A and protein kinase C) [Hassaninasab 2019]
Localisation in Saccharomyces cerevisiae: cytosol [Melcher 1996]; activity is excluded from the nucleus [Melcher 1996]; the enzyme is colocalized with the septins at the mother-bud neck [Longtine 1998]; membrane (bound to) [Wang 1992]; plasma membrane [Wang 1996, Stalder 2016b]; nucleus (overproduced Bub1 is found to localize to the cell nucleus) [Roberts 1994]; cytoplasm (Ire1p spans the ER membrane or the nuclear membrane with which the ER is continuous, with its kinase domain localized in the cytoplasm or in the nucleus) [Shamu 1996]; membrane (a transmembrane enzyme) [Shamu 1996, Mori 1993]; membrane (Ire1p spans the ER membrane or the nuclear membrane with which the ER is continuous, with its kinase domain localized in the cytoplasm or in the nucleus) [Shamu 1996]; nucleus (Ire1p spans the ER membrane or the nuclear membrane with which the ER is continuous, with its kinase domain localized in the cytoplasm or in the nucleus) [Shamu 1996]; cytoplasm (the cytoplasmic C-terminal portion of the enzyme carries an essential protein kinase activity) [Mori 1993]; microsome (glycosylated N-terminal portion is located inside microsomes) [Mori 1993]; membrane (the kinase contains a membrane-spanning domain) [Nikawa 1992]; soluble [Nakashima 1975]; endosome (at late endosome and vacuole interface) [Manandhar 2013]; Golgi apparatus (excessive overexpression of GFP-tagged Env7 leads to additional localization to the Golgi apparatus) [Manandhar 2013]; membrane (the enzyme's N-terminal Cys13 to -15 track is essential for Env7 vacuolar membrane anchoring and kinase activity) [Manandhar 2013]; vacuole (at late endosome and vacuole interface, GFP- and HA-tagged recombinant Env7s are vacuolar membrane proteins) [Manandhar 2013]; secretory vesicle [Stalder 2016b]
Source tissue in Saccharomyces cerevisiae: the enzyme is expressed preferentially during sporulation [Percival-Smith 1986]; mitotic cell (actively expressed in mitotically dividing cells) [Jones 1990]; actively expressed in mitotically dividing cells [Jones 1990]
Post-translational modification in Saccharomyces cerevisiae: phosphoprotein (phosphorylation of Dun1 increases in response to DNA damage in a Dun1-dependent manner, suggesting an increase in autophosphorylation activity) [Zhou 1993]; phosphoprotein (the activity is potentially regulated by phosphorylation of the CDC7 protein) [Buck 1991]; phosphoprotein (Ire1p oligomerizes in response to the accumulation of unfolded proteins in the ER and is phosphorylated in trans by other Ire1p molecules as a result of oligomerization) [Shamu 1996]; lipoprotein (Env7 is a palmitoylated protein kinase) [Manandhar 2013]; phosphoprotein (the enzyme performs autophosphorylation, also recombinant HA- and His-tagged Env7 proteins, and immunopreciptated HA-tagged Env7, are autophosphorylated in vitro) [Manandhar 2013]; lipoprotein (Yck1p and Yck2p are lipid-modified kinases that ride on secretory vesicles to reach the plasma membrane) [Stalder 2016b]; phosphoprotein (the Yck2p protein appears to undergo autophosphorylation after addition of ATP) [Stalder 2016b]
Variants in Saccharomyces cerevisiae: C13S/C14S/C15S (site-directed mutagenesis) [Manandhar 2013]; E269A (site-directed mutagenesis, the mutant is degraded in a proteasome-dependent manner, its kinase function is abolished when stabilized) [Manandhar 2013]; E269D (site-directed mutagenesis) [Manandhar 2013]; E269S (site-directed mutagenesis) [Manandhar 2013]; K69R/K70M (site-directed mutagenesis) [Manandhar 2013]; K69R/K70R (site-directed mutagenesis) [Manandhar 2013]; H187Y (a dead kinase allele, inactive Yck2p mutant) [Stalder 2016b]; construction of a Yck1pDELTA enzyme knockout strain [Stalder 2016b]; construction of a Yck2pDELTA enzyme knockout strain [Stalder 2016b]
Subunits in Saccharomyces cerevisiae: x * 58000 [Dahlkvist 1994]; Saccharomyces cerevisiae contains two distinct alpha subunits which must be encoded by separate genes, a 42000 Da polypeptide and a 35000 Da polypeptide. The 41000 Da is the beta subunit, the 32000 Da polypeptide may be the beta-subunit [Padmanabha 1987]; x * 102000 [Ramer 1993]; x * 86000, calculation from nucleotide sequence [Vandenbol 1990]; Ire1p oligomerizes in response to the accumulation of unfolded proteins in the ER [Shamu 1996]; x * 126983, calculation from nucleotide sequence [Nikawa 1992]; x * 42000, about, His6-tagged enzyme, SDS-PAGE [Manandhar 2013]
Molecular weight in Saccharomyces cerevisiae: 58000 Da (x * 58000) [Dahlkvist 1994]; 62000 Da [Wang 1992]; 102000 Da (x * 102000) [Ramer 1993]; 86000 Da (x * 86000, calculation from nucleotide sequence) [Vandenbol 1990]; 126983 Da (x * 126983, calculation from nucleotide sequence) [Nikawa 1992]; 30000 Da (gel filtration) [Nakashima 1975]; 42000 Da (x * 42000, about, His6-tagged enzyme, SDS-PAGE) [Manandhar 2013]
pH optimum in Saccharomyces cerevisiae: 6-8 [Nakashima 1975]; 7.2 (assay at) [Coito 2004]; 7.5 (assay at) [Stalder 2016b, Hassaninasab 2019]
Temperature optimum in Saccharomyces cerevisiae: 30 °C (assay at) [Nakashima 1975, Coito 2004, Hassaninasab 2019]; 37 °C (assay at) [Stalder 2016b]
pI in Saccharomyces cerevisiae: 5.6-5.9 [Nakashima 1975]
pH stability in Saccharomyces cerevisiae: 7.5 (at 50°C, t1/2: 10 min) [Nakashima 1975]
Thermal stability in Saccharomyces cerevisiae: 50 °C (at pH 7.5, t1/2: 10 min) [Nakashima 1975]
Storage in Saccharomyces cerevisiae: -20°C, at least 2 months [Nakashima 1975]
Cloning in Saccharomyces cerevisiae: isolation of cDNA [Wang 1992]; isolation of the alpha subunit of casein kinase II [Chen-Wu 1988]; alpha'-subunit [Padmanabha 1990]; expression in Escherichia coli [Facchin 2002, Hassaninasab 2019]; gene ENV7, DNA and amino acid sequence determination and analysis, phylogenetic analysis, expression of His6-tagged Env7 in Escherichia coli strain BL21(DE3)(pLysS), functional expression of HA- and GFP-tagged Env7 and overexpression of wild-type untagged Env7 in yeast cells. HA- and GFP-tagged Env7 localize to vacuolar membranes, and [Manandhar 2013]; recombinant expression of N-terminally GST-tagged enzyme in Escherichia coli [Stalder 2016b]; recombinant expression of N-terminally GST-tagged enzyme in Escherichia coli, overexpression of GFP-tagged Yck2p wild-type and mutant enzymes in Saccharomyces cerevisiae [Stalder 2016b]
Purification in Saccharomyces cerevisiae: partial [Nakashima 1975]; recombinant His6-tagged Env7 from Escherichia coli strain BL21(DE3)(pLysS) by nickel affinity chromatography [Manandhar 2013]; IgG-Sepharose affinity column chromatography [Hsieh 2016a]; recombinant N-terminally GST-tagged enzyme from Escherichia coli by glutathione affinity chromatography [Stalder 2016b]

Enzyme: EC 2.7.11.1: non-specific serine/threonine protein kinase.
Names used in Saccharomyces cerevisiae: serine/threonine-protein kinase SCH9 [di Blasi 1993, Johnston 1994, Toda 1988]; casein kinase I homolog 1 [Johnston 1994, Iraqui 1998, Robinson 1992, Wang 1992]; serine/threonine-protein kinase IRE1 precursor [Johnston 1994, Shamu 1996, Mori 1993, Nikawa 1992]; serine/threonine-protein kinase KSP1 [Johnston 1994, Fleischmann 1996]; serine/threonine-protein kinase STE20 [Johnston 1994, Leberer 1992, Ramer 1993]; serine/threonine-protein kinase YPK1 [Chen 1993, Maurer 1988]; serine/threonine-protein kinase YPK2/YKR2 [Chen 1993, Kubo 1989]; cell cycle protein kinase DBF2 [Toyn 1991, Johnston 1990]; protein kinase DBF20 [Toyn 1991]; meiosis-specific serine/threonine-protein kinase MEK1 [Leem 1992, Purnelle 1996, Rockmill 1991]; IpL1protein kinase [Francisco 1994]; serine/threonine-protein kinase IPL1 [Francisco 1994]; carbon catabolite derepressing protein kinase [Mitchelhill 1994, Celenza 1986]; protein kinase KIN1 [Levin 1987]; serine/threonine-protein kinase Chk1 [Sanchez 1999]; serine/threonine-protein kinase RCK1 [James 1995, Dahlkvist 1994]; serine/threonine-protein kinase RCK2 [Dahlkvist 1994, Melcher 1996]; CLK1 [Melcher 1996]; serine/threonine-protein kinase PAK1 [Hovland 1997]; DNA damage response protein kinase DUN1 [Saiz 1996, Boskovic 1996, Zhou 1993]; Apg1p [Matsuura 1997]; autophagy serine/threonine-protein kinase APG1 [Matsuura 1997, Coglievina 1997]; serine/threonine-protein kinase KIN4 [Boyer 1996, Kambouris 1993]; Gin4p protein kinase [Longtine 1998]; serine/threonine-protein kinase GIN4 [Longtine 1998]; casein kinase I homolog 2 [Robinson 1992, Wang 1992, Nasr 1996]; serine/threonine-protein kinase CBK1 [Nasr 1996, Du 2002]; casein kinase I homolog HRR25 [Bussey 1997, DeMaggio 1992, Hoekstra 1991]; serine/threonine-protein kinase SKS1 [Bussey 1997, Yang 1996]; HRR25 [DeMaggio 1992]; casein kinase I homolog 3 [Wang 1996]; casein kinase II [Chen-Wu 1988, Padmanabha 1987, Bedard 2016, Hsieh 2016a, Glowczewski Bedard 2016, Hsieh 2016b]; serine/threonine-protein kinase CLA4 [Maurer 1995, Cvrckova 1995]; sporulation-specific protein 1 [Percival-Smith 1986]; cell division control protein 15 [Clark 1994, Schweitzer 1992, Schweitzer 1991]; serine/threonine-protein kinase KIN3 [Clark 1994, Schweitzer 1992, Barton 1992, Jones 1990]; serine/threonine-protein kinase SKM1 [Martin 1997, Vandenbol 1995]; protein kinase Rim15p [Murakami 1995b, Vidan 1997]; serine/threonine-protein kinase RIM15 [Vidan 1997]; protein kinase Cbk1p [Du 2002]
Names used in Saccharomyces cerevisiae: nitrogen permease reactivator protein [Vandenbol 1990]; serine/threonine-protein kinase SAT4 [Biteau 1992, Skala 1991]; serine/threonine-protein kinase PTK1/STK1 [Kakinuma 1995, Kaouass 1997]; serine/threonine-protein kinase PTK2/STK2 [Kaouass 1997, Huang 1996, Nozaki 1996]; checkpoint serine/threonine-protein kinase bub1 [Arroyo 1997, Roberts 1994]; cell division control protein 7 [Bahman 1988, Buck 1991, Ham 1989, Patterson 1986]; piD261 [Facchin 2002]; serine/threonine protein kinase BUD32 [Facchin 2002, Ni 2001, Clemente 1997]; Ire1p kinase [Shamu 1996]; Ern1p [Mori 1993]; Glc7 (catalytic subunit of protein phosphatase 1) [Bazzi 2010]; PP1 [Bazzi 2010]; Env7 [Manandhar 2013]; serine/threonine kinase [Manandhar 2013]; CKII [Bedard 2016, Hsieh 2016a, Glowczewski Bedard 2016, Hsieh 2016b]; casein kinase [Stalder 2016a, Stalder 2016b]; Yck1p [Stalder 2016a, Stalder 2016b]; Yck2p [Stalder 2016a, Stalder 2016b]; Yck1 casein kinase I [Hassaninasab 2019]

References:
[di Blasi 1993] di Blasi, F.; Carra, E.; de Vendittis, E.; Masturzo, P.; Burderi, E.; Lambrinoudaki, I.; Mirisola, M.G.; Seidita, G.; Fasano, O. The SCH9 protein kinase mRNA contains a long 5' leader with a small open reading frame (1993), Yeast, 9, 21-32.
[Johnston 1994] Johnston, M.; Andrews, S.; Brinkman, R.; Cooper, J.; Ding, H.; Dover, J.; Du, Z.; Favello, A.; Fulton, L.; Gattung, S.; et al. Complete nucleotide sequence of Saccharomyces cerevisiae chromosome VIII (1994), Science, 265, 2077-2082.
[Toda 1988] Toda, T.; Cameron, S.; Sass, P.; Wigler, M. SCH9, a gene of Saccharomyces cerevisiae that encodes a protein distinct from, but functionally and structurally related to, cAMP-dependent protein kinase catalytic subunits (1988), Genes Dev., 2, 517-527.
[Chen 1993] Chen, P.; Lee, K.S.; Levin, D.E. A pair of putative protein kinase genes (YPK1 and YPK2) is required for cell growth in Saccharomyces cerevisiae (1993), Mol. Gen. Genet., 236, 443-447.
[Maurer 1988] Maurer, R.A. Isolation of a yeast protein kinase gene by screening with a mammalian protein kinase cDNA (1988), DNA, 7, 469-474.
[Kubo 1989] Kubo, K.; Ohno, S.; Matsumoto, S.; Yahara, I.; Suzuki, K. A novel yeast gene coding for a putative protein kinase (1989), Gene, 76, 177-180.
[Toyn 1991] Toyn, J.H.; Araki, H.; Sugino, A.; Johnston, L.H. The cell-cycle-regulated budding yeast gene DBF2, encoding a putative protein kinase, has a homologue that is not under cell-cycle control (1991), Gene, 104, 63-70.
[Johnston 1990] Johnston, L.H.; Eberly, S.L.; Chapman, J.W.; Araki, H.; Sugino, A. The product of the Saccharomyces cerevisiae cell cycle gene DBF2 has homology with protein kinases and is periodically expressed in the cell cycle (1990), Mol. Cell. Biol., 10, 1358-1366.
[Leem 1992] Leem, S.H.; Ogawa, H. The MRE4 gene encodes a novel protein kinase homologue required for meiotic recombination in Saccharomyces cerevisiae (1992), Nucleic Acids Res., 20, 449-457.
[Purnelle 1996] Purnelle, B.; Goffeau, A. Nucleotide sequence analysis of a 40 kb segment on the right arm of yeast chromosome XV reveals 18 open reading frames including a new pyruvate kinase and three homologues to chromosome I genes (1996), Yeast, 12, 1475-1481.
[Rockmill 1991] Rockmill, B.; Roeder, G.S. A meiosis-specific protein kinase homolog required for chromosome synapsis and recombination (1991), Genes Dev., 5, 2392-2404.
[Francisco 1994] Francisco, L.; Wang, W.; Chan, C.S. Type 1 protein phosphatase acts in opposition to IpL1 protein kinase in regulating yeast chromosome segregation (1994), Mol. Cell. Biol., 14, 4731-4740.
[Mitchelhill 1994] Mitchelhill, K.I.; Stapleton, D.; Gao, G.; House, C.; Michell, B.; Katsis, F.; Witters, L.A.; Kemp, B.E. Mammalian AMP-activated protein kinase shares structural and functional homology with the catalytic domain of yeast Snf1 protein kinase (1994), J. Biol. Chem., 269, 2361-2364.
[Celenza 1986] Celenza, J.L.; Carlson, M. A yeast gene that is essential for release from glucose repression encodes a protein kinase (1986), Science, 233, 1175-1180.
[Levin 1987] Levin, D.E.; Hammond, C.I.; Ralston, R.O.; Bishop, J.M. Two yeast genes that encode unusual protein kinases (1987), Proc. Natl. Acad. Sci. USA, 84, 6035-6039.
[Sanchez 1999] Sanchez, Y.; Bachant, J.; Wang, H.; Hu, F.; Liu, D.; Tetzlaff, M.; Elledge, S.J. Control of the DNA damage checkpoint by chk1 and rad53 protein kinases through distinct mechanisms (1999), Science, 286, 1166-1171.
[James 1995] James, C.M.; Indge, K.J.; Oliver, S.G. DNA sequence analysis of a 35 kb segment from Saccharomyces cerevisiae chromosome VII reveals 19 open reading frames including RAD54, ACE1/CUP2, PMR1, RCK1, AMS1 and CAL1/CDC43 (1995), Yeast, 11, 1413-1419.
[Dahlkvist 1994] Dahlkvist, A.; Sunnerhagen, P. Two novel deduced serine/threonine protein kinases from Saccharomyces cerevisiae (1994), Gene, 139, 27-33.
[Melcher 1996] Melcher, M.L.; Thorner, J. Identification and characterization of the CLK1 gene product, a novel CaM kinase-like protein kinase from the yeast Saccharomyces cerevisiae (1996), J. Biol. Chem., 271, 29958-29968.
[Hovland 1997] Hovland, P.G.; Tecklenberg, M.; Sclafani, R.A. Overexpression of the protein kinase Pak1 suppresses yeast DNA polymerase mutations (1997), Mol. Gen. Genet., 256, 45-53.
[Saiz 1996] Saiz, J.E.; Buitrago, M.J.; Garcia, R.; Revuelta, J.L.; Del Rey, F. The sequence of a 20.3 kb DNA fragment from the left arm of Saccharomyces cerevisiae chromosome IV contains the KIN28, MSS2, PHO2, POL3 and DUN1 genes, and six new open reading frames (1996), Yeast, 12, 1077-1084.
[Boskovic 1996] Boskovic, J.; Soler-Mira, A.; Garcia-Cantalejo, J.M.; Ballesta, J.P.; Jimenez, A.; Remacha, M. The sequence of a 16,691 bp segment of Saccharomyces cerevisiae chromosome IV identifies the DUN1, PMT1, PMT5, SRP14 and DPR1 genes, and five new open reading frames (1996), Yeast, 12, 1377-1384.
[Zhou 1993] Zhou, Z.; Elledge, S.J. DUN1 encodes a protein kinase that controls the DNA damage response in yeast (1993), Cell, 75, 1119-1127.
[Matsuura 1997] Matsuura, A.; Tsukada, M.; Wada, Y.; Ohsumi, Y. Apg1p, a novel protein kinase required for the autophagic process in Saccharomyces cerevisiae (1997), Gene, 192, 245-250.
[Coglievina 1997] Coglievina, M.; Klima, R.; Bertani, I.; Delneri, D.; Zaccaria, P.; Bruschi, C.V. Sequencing of a 40.5 kb fragment located on the left arm of chromosome VII from Saccharomyces cerevisiae (1997), Yeast, 13, 55-64.
[Boyer 1996] Boyer, J.; Michaux, G.; Fairhead, C.; Gaillon, L.; Dujon, B. Sequence and analysis of a 26.9 kb fragment from chromosome XV of the yeast Saccharomyces cerevisiae (1996), Yeast, 12, 1575-1586.
[Kambouris 1993] Kambouris, N.G.; Burke, D.J.; Creutz, C.E. Cloning and genetic analysis of the gene encoding a new protein kinase in Saccharomyces cerevisiae (1993), Yeast, 9, 141-150.
[Longtine 1998] Longtine, M.S.; Fares, H.; Pringle, J.R. Role of the yeast Gin4p protein kinase in septin assembly and the relationship between septin assembly and septin function (1998), J. Cell Biol., 143, 719-736.
[Iraqui 1998] Iraqui, I.; Vissers, S.; Cartiaux, M.; Urrestarazu, A. Characterisation of Saccharomyces cerevisiae ARO8 and ARO9 genes encoding aromatic aminotransferases I and II reveals a new aminotransferase subfamily (1998), Mol. Gen. Genet., 257, 238-248.
[Robinson 1992] Robinson, L.C.; Hubbard, E.J.; Graves, P.R.; DePaoli-Roach, A.A.; Roach, P.J.; Kung, C.; Haas, D.W.; Hagedorn, C.H.; Goebl, M.; Culbertson, M.R.; et al. Yeast casein kinase I homologues: an essential gene pair (1992), Proc. Natl. Acad. Sci. USA, 89, 28-32.
[Wang 1992] Wang, P.C.; Vancura, A.; Mitcheson, T.G.; Kuret, J. Two genes in Saccharomyces cerevisiae encode a membrane-bound form of casein kinase-1 (1992), Mol. Biol. Cell, 3, 275-286.
[Nasr 1996] Nasr, F.; Becam, A.M.; Herbert, C.J. The sequence of 36.8 kb from the left arm of chromosome XIV reveals 24 complete open reading frames: 18 correspond to new genes, one of which encodes a protein similar to the human myotonic dystrophy kinase (1996), Yeast, 12, 169-175.
[Bussey 1997] Bussey, H.; Storms, R.K.; Ahmed, A.; Albermann, K.; et al. The nucleotide sequence of Saccharomyces cerevisiae chromosome XVI (1997), Nature, 387, 103-105.
[DeMaggio 1992] DeMaggio, A.J.; Lindberg, R.A.; Hunter, T.; Hoekstra, M.F. The budding yeast HRR25 gene product is a casein kinase I isoform (1992), Proc. Natl. Acad. Sci. USA, 89, 7008-7012.
[Hoekstra 1991] Hoekstra, M.F.; Liskay, R.M.; Ou, A.C.; DeMaggio, A.J.; Burbee, D.G.; Heffron, F. HRR25, a putative protein kinase from budding yeast: association with repair of damaged DNA (1991), Science, 253, 1031-1034.
[Wang 1996] Wang, X.; Hoekstra, M.F.; DeMaggio, A.J.; Dhillon, N.; Vancura, A.; Kuret, J.; Johnston, G.C.; Singer, R.A. Prenylated isoforms of yeast casein kinase I, including the novel Yck3p, suppress the gcs1 blockage of cell proliferation from stationary phase (1996), Mol. Cell. Biol., 16, 5375-5385.
[Chen-Wu 1988] Chen-Wu, J.L.; Padmanabha, R.; Glover, C.V. Isolation, sequencing, and disruption of the CKA1 gene encoding the alpha subunit of yeast casein kinase II (1988), Mol. Cell. Biol., 8, 4981-4990.
[Padmanabha 1987] Padmanabha, R.; Glover, C.V. Casein kinase II of yeast contains two distinct alpha polypeptides and an unusually large beta subunit (1987), J. Biol. Chem., 262, 1829-1835.
[Padmanabha 1990] Padmanabha, R.; Chen-Wu, J.L.; Hanna, D.E.; Glover, C.V. Isolation, sequencing, and disruption of the yeast CKA2 gene: casein kinase II is essential for viability in Saccharomyces cerevisiae (1990), Mol. Cell. Biol., 10, 4089-4099.
[Maurer 1995] Maurer, K.C.; Urbanus, J.H.; Planta, R.J. Sequence analysis of a 30 kb DNA segment from yeast chromosome XIV carrying a ribosomal protein gene cluster, the genes encoding a plasma membrane protein and a subunit of replication factor C, and a novel putative serine/threonine protein kinase gene (1995), Yeast, 11, 1303-1310.
[Percival-Smith 1986] Percival-Smith, A.; Segall, J. Characterization and mutational analysis of a cluster of three genes expressed preferentially during sporulation of Saccharomyces cerevisiae (1986), Mol. Cell. Biol., 6, 2443-2451.
[Clark 1994] Clark, M.W.; Keng, T.; Storms, R.K.; Zhong, W.; Fortin, N.; Zeng, B.; Delaney, S.; Ouellette, B.F.; Barton, A.B.; Kaback, D.B.; et al. Sequencing of chromosome I of Saccharomyces cerevisiae: analysis of the 42 kbp SPO7-CENI-CDC15 region (1994), Yeast, 10, 535-541.
[Schweitzer 1992] Schweitzer, B.; Philippsen, P. NPK1, a nonessential protein kinase gene in Saccharomyces cerevisiae with similarity to Aspergillus nidulans nimA (1992), Mol. Gen. Genet., 234, 164-167.
[Schweitzer 1991] Schweitzer, B.; Philippsen, P. CDC15, an essential cell cycle gene in Saccharomyces cerevisiae, encodes a protein kinase domain (1991), Yeast, 7, 265-273.
[Cvrckova 1995] Cvrckova, F.; De Virgilio, C.; Manser, E.; Pringle, J.R.; Nasmyth, K. Ste20-like protein kinases are required for normal localization of cell growth and for cytokinesis in budding yeast (1995), Genes Dev., 9, 1817-1830.
[Leberer 1992] Leberer, E.; Dignard, D.; Harcus, D.; Thomas, D.Y.; Whiteway, M. The protein kinase homologue Ste20p is required to link the yeast pheromone response G-protein beta gamma subunits to downstream signalling components (1992), EMBO J., 11, 4815-4824.
[Ramer 1993] Ramer, S.W.; Davis, R.W. A dominant truncation allele identifies a gene, STE20, that encodes a putative protein kinase necessary for mating in Saccharomyces cerevisiae (1993), Proc. Natl. Acad. Sci. USA, 90, 452-456.
[Martin 1997] Martin, H.; Mendoza, A.; Rodriguez-Pachon, J.M.; Molina, M.; Nombela, C. Characterization of SKM1, a Saccharomyces cerevisiae gene encoding a novel Ste20/PAK-like protein kinase (1997), Mol. Microbiol., 23, 431-444.
[Vandenbol 1995] Vandenbol, M.; Durand, P.; Portetelle, D.; Hilger, F. Sequence analysis of a 44 kb DNA fragment of yeast chromosome XV including the Tyl-H3 retrotransposon, the suf1(+) frameshift suppressor gene for tRNA-Gly, the yeast transfer RNA-Thr-1a and a delta element (1995), Yeast, 11, 1069-1075.
[Murakami 1995b] Murakami, Y.; Naitou, M.; Hagiwara, H.; Shibata, T.; Ozawa, M.; Sasanuma, S.; Sasanuma, M.; Tsuchiya, Y.; Soeda, E.; Yokoyama, K.; et al. Analysis of the nucleotide sequence of chromosome VI from Saccharomyces cerevisiae (1995), Nat. Genet., 10, 261-268.
[Vidan 1997] Vidan, S.; Mitchell, A.P. Stimulation of yeast meiotic gene expression by the glucose-repressible protein kinase Rim15p (1997), Mol. Cell. Biol., 17, 2688-2697.
[Du 2002] Du, L.L.; Novick, P. Pag1p, a novel protein associated with protein kinase Cbk1p, is required for cell morphogenesis and proliferation in Saccharomyces cerevisiae (2002), Mol. Biol. Cell, 13, 503-514.
[Vandenbol 1990] Vandenbol, M.; Jauniaux, J.C.; Grenson, M. The Saccharomyces cerevisiae NPR1 gene required for the activity of ammonia-sensitive amino acid permeases encodes a protein kinase homologue (1990), Mol. Gen. Genet., 222, 393-399.
[Biteau 1992] Biteau, N.; Fremaux, C.; Hebrard, S.; Menara, A.; Aigle, M.; Crouzet, M. The complete sequence of a 10.8kb fragment to the right of the chromosome III centromere of Saccharomyces cerevisiae (1992), Yeast, 8, 61-70.
[Skala 1991] Skala, J.; Purnelle, B.; Crouzet, M.; Aigle, M.; Goffeau, A. The open reading frame YCR101 located on chromosome III from Saccharomyces cerevisiae is a putative protein kinase (1991), Yeast, 7, 651-655.
[Kakinuma 1995] Kakinuma, Y.; Maruyama, T.; Nozaki, T.; Wada, Y.; Ohsumi, Y.; Igarashi, K. Cloning of the gene encoding a putative serine/threonine protein kinase which enhances spermine uptake in Saccharomyces cerevisiae (1995), Biochem. Biophys. Res. Commun., 216, 985-992.
[Kaouass 1997] Kaouass, M.; Audette, M.; Ramotar, D.; Verma, S.; De Montigny, D.; Gamache, I.; Torossian, K.; Poulin, R. The STK2 gene, which encodes a putative Ser/Thr protein kinase, is required for high-affinity spermidine transport in Saccharomyces cerevisiae (1997), Mol. Cell. Biol., 17, 2994-3004.
[Fleischmann 1996] Fleischmann, M.; Stagljar, I.; Aebi, M. Allele-specific suppression of a Saccharomyces cerevisiae prp20 mutation by overexpression of a nuclear serine/threonine protein kinase (1996), Mol. Gen. Genet., 250, 614-625.
[Huang 1996] Huang, M.E.; Manus, V.; Chuat, J.C.; Galibert, F. Analysis of a 62 kb DNA sequence of chromosome X reveals 36 open reading frames and a gene cluster with a counterpart on chromosome XI (1996), Yeast, 12, 869-875.
[Nozaki 1996] Nozaki, T.; Nishimura, K.; Michael, A.J.; Maruyama, T.; Kakinuma, Y.; Igarashi, K. A second gene encoding a putative serine/threonine protein kinase which enhances spermine uptake in Saccharomyces cerevisiae (1996), Biochem. Biophys. Res. Commun., 228, 452-458.
[Yang 1996] Yang, Z.; Bisson, L.F. The SKS1 protein kinase is a multicopy suppressor of the snf3 mutation of Saccharomyces cerevisiae (1996), Yeast, 12, 1407-1419.
[Arroyo 1997] Arroyo, J.; Garcia-Gonzalez, M.; Garcia-Saez, M.I.; Sanchez, M.; Nombela, C. DNA sequence analysis of a 23,002 bp DNA fragment of the right arm of Saccharomyces cerevisiae chromosome VII (1997), Yeast, 13, 357-363.
[Roberts 1994] Roberts, B.T.; Farr, K.A.; Hoyt, M.A. The Saccharomyces cerevisiae checkpoint gene BUB1 encodes a novel protein kinase (1994), Mol. Cell. Biol., 14, 8282-8291.
[Bahman 1988] Bahman, M.; Buck, V.; White, A.; Rosamond, J. Characterisation of the CDC7 gene product of Saccharomyces cerevisiae as a protein kinase needed for the initiation of mitotic DNA synthesis (1988), Biochim. Biophys. Acta, 951, 335-343.
[Buck 1991] Buck, V.; White, A.; Rosamond, J. CDC7 protein kinase activity is required for mitosis and meiosis in Saccharomyces cerevisiae (1991), Mol. Gen. Genet., 227, 452-457.
[Ham 1989] Ham, J.; Moore, D.; Rosamond, J.; Johnston, I.R. Transcriptional analysis of the CDC7 protein kinase gene of Saccharomyces cerevisiae (1989), Nucleic Acids Res., 17, 5781-5792.
[Patterson 1986] Patterson, M.; Sclafani, R.A.; Fangman, W.L.; Rosamond, J. Molecular characterization of cell cycle gene CDC7 from Saccharomyces cerevisiae (1986), Mol. Cell. Biol., 6, 1590-1598.
[Facchin 2002] Facchin, S.; Lopreiato, R.; Stocchetto, S.; Arrigoni, G.; Cesaro, L.; Marin, O.; Carignani, G.; Pinna, L.A. Structure-function analysis of yeast piD261/Bud32, an atypical protein kinase essential for normal cell life (2002), Biochem. J., 364, 457-463.
[Ni 2001] Ni, L.; Snyder, M. A genomic study of the bipolar bud site selection pattern in Saccharomyces cerevisiae (2001), Mol. Biol. Cell, 12, 2147-2170.
[Clemente 1997] Clemente, M.L.; Sartori, G.; Cardazzo, B.; Carignani, G. Analysis of an 11.6 kb region from the right arm of chromosome VII of Saccharomyces cerevisiae between the RAD2 and the MES1 genes reveals the presence of three new genes (1997), Yeast, 13, 287-290.
[Shamu 1996] Shamu, C.E.; Walter, P. Oligomerization and phosphorylation of the Ire1p kinase during intracellular signaling from the endoplasmic reticulum to the nucleus (1996), EMBO J., 15, 3028-3039.
[Mori 1993] Mori, K.; Ma, W.; Gething, M.J.; Sambrook, J. A transmembrane protein with a cdc2+/CDC28-related kinase activity is required for signaling from the ER to the nucleus (1993), Cell, 74, 743-756.
[Nikawa 1992] Nikawa, J.; Yamashita, S. IRE1 encodes a putative protein kinase containing a membrane-spanning domain and is required for inositol phototrophy in Saccharomyces cerevisiae (1992), Mol. Microbiol., 6, 1441-1446.
[Barton 1992] Barton, A.B.; Davies, C.J.; Hutchison, C.A.; Kaback, D.B. Cloning of chromosome I DNA from Saccharomyces cerevisiae: analysis of the FUN52 gene, whose product has homology to protein kinases (1992), Gene, 117, 137-140.
[Jones 1990] Jones, D.G.; Rosamond, J. Isolation of a novel protein kinase-encoding gene from yeast by oligodeoxyribonucleotide probing (1990), Gene, 90, 87-92.
[Nakashima 1975] Nakashima, M.; Takai, Y.; Yamamura, H.; Nishizuka, Y. Protamine kinase from yeast (1975), Biochim. Biophys. Acta, 397, 117-123.
[Coito 2004] Coito, C.; Diamond, D.L.; Neddermann, P.; Korth, M.J.; Katze, M.G. High-throughput screening of the yeast kinome: identification of human serine/threonine protein kinases that phosphorylate the hepatitis C virus NS5A protein (2004), J. Virol., 78, 3502-3513.
[Bazzi 2010] Bazzi, M.; Mantiero, D.; Trovesi, C.; Lucchini, G.; Longhese, M.P. Dephosphorylation of gamma H2A by Glc7/protein phosphatase 1 promotes recovery from inhibition of DNA replication (2010), Mol. Cell. Biol., 30, 131-145.
[Manandhar 2013] Manandhar, S.; Ricarte, F.; Cocca, S.; Gharakhanian, E. Saccharomyces cerevisiae Env7 is a novel serine/threonine kinase 16-related protein kinase and negatively regulates organelle fusion at the lysosomal vacuole (2013), Mol. Cell. Biol., 33, 526-542.
[Bedard 2016] Bedard, L.; Dronamraju, R.; Kerschner, J.; Hunter, G.; Axley, E.; Boyd, A.; Strahl, B.; Mosley, A. Quantitative analysis of dynamic protein interactions during transcription reveals a role for casein kinase II in Polymerase-associated Factor (PAF) complex phosphorylation and regulation of histone H2B monoubiquitylation (2016), J. Biol. Chem., 291, 13410-13420.
[Hsieh 2016a] Hsieh, L.; Su, W.; Han, G.; Carman, G. Phosphorylation of yeast Pah1 phosphatidate phosphatase by casein kinase II regulates its function in lipid metabolism (2016), J. Biol. Chem., 291, 9974-9990.
[Stalder 2016a] Stalder, D.; Novick, P. The casein kinases Yck1p and Yck2p act in the secretory pathway, in part, by regulating the Rab exchange factor Sec2p (2016), Mol. Biol. Cell, 27, 686-701.
[Glowczewski Bedard 2016] Glowczewski Bedard, L.; Dronamraju, R.; Kerschner, J.L.; Hunter, G.O.; DeVlieger Axley, E.; Boyd, A.K.; Strahl, B.D.; Mosley, A.L. Quantitative analysis of dynamic protein interactions during transcription reveals a role for casein kinase II in polymerase-associated factor (PAF) complex phosphorylation and regulation of histone H2B monoubiquitylation (2016), J. Biol. Chem., 291, 13410-13420 .
[Hsieh 2016b] Hsieh, L.; Su, W.; Han, G.; Carman, G. Phosphorylation of yeast Pah1 phosphatidate phosphatase by casein kinase II regulates its function in lipid metabolism (2016), J. Biol. Chem., 291, 9974-9990 .
[Stalder 2016b] Stalder, D.; Novick, P. The casein kinases Yck1p and Yck2p act in the secretory pathway, in part, by regulating the Rab exchange factor Sec2p (2016), Mol. Biol. Cell, 27, 686-701 .
[Hassaninasab 2019] Hassaninasab, A.; Hsieh, L.; Su, W.; Han, G.; Carman, G. Yck1 casein kinase I regulates the activity and phosphorylation of Pah1 phosphatidate phosphatase from Saccharomyces cerevisiae (2019), J. Biol. Chem., 294, 18256-18268 .